Organism: Homo sapiens

Components:
1. MLH1 (DNA mismatch repair protein Mlh1, UniProt P40692)
2. PMS1 (PMS1 protein homolog 1, UniProt P54277)

EC: 3.1.-.-
Rhea reactions: RHEA:13065
Evidence: biological system reconstruction evidence based on paralogy evidence used in manual assertion (ECO:0005546)
References: PMID 38348856, PMID 11292842

Complex: MutLabeta endonuclease complex
Complex Portal accession: CPX-9941

Endonuclease complex which nicks a DNA strand containing a pre-existing nick, presumably to provide an entry site for a mispair excision reaction. Required for DNA mismatch repair (MMR), correcting base-base mismatches and insertion-deletion loops resulting from DNA replication, DNA damage or from recombination events between non-identical sequences during meiosis. ATP binding induces a conformational change in the MutSalpha/MSH2-MSH6 (CPX-80) and MutSbeta/MSH2-MSH3 (CPX-77) complexes which converts these to a clamp form that slides along the DNA and leads to recruitment of MutLalpha/MLH1-PMS2 (CPX-9901), MutLbeta/MLH1-PMS1 and MutLgamma/MLH1-MLH3 (CPX-9961). MutLbeta appears to function in repair of single base pair mismatches and small insertion/deletion mispairs.

Gene Ontology: mismatched DNA binding (GO:0030983); nucleus (GO:0005634); ATP binding (GO:0005524); endonuclease activity (GO:0004519); meiotic mismatch repair (GO:0000710); MutLbeta complex (GO:0032390); ATP hydrolysis activity (GO:0016887)